Reaction: 2 H(+) + 2 Ferrocytochrome c + H2O2 = 2 Ferricytochrome c + 2 H2O
Mass and charge balanced.

The same reaction in each source database:
- KEGG: Hydrogen peroxide + 2 Ferrocytochrome c <=> 2 Ferricytochrome c + 2 H2O

Names: ferrocytochrome-c:hydrogen-peroxide oxidoreductase; cytochrome-c peroxidase
EC numbers: 1.11.1.5 (cytochrome-c peroxidase)
Source identifiers: KEGG R00017
MetaNetX MNXR151653
